References for The Marine Sponge Polytheonamide B (pThB) Family (TC 1.D.24)
============================================================

Ducho, C. (2010). Convergence leads to success: total synthesis of the complex nonribosomal peptide polytheonamide B. Angew Chem Int Ed Engl 49: 5034-5036.
Freeman, M.F., C. Gurgui, M.J. Helf, B.I. Morinaka, A.R. Uria, N.J. Oldham, H.G. Sahl, S. Matsunaga, and J. Piel. (2012). Metagenome mining reveals polytheonamides as posttranslationally modified ribosomal peptides. Science 338: 387-390.
Hamada, T., S. Matsunaga, G. Yano, and N. Fusetani. (2005). Polytheonamides A and B, highly cytotoxic, linear polypeptides with unprecedented structural features, from the marine sponge, Theonella swinhoei. J. Am. Chem. Soc. 127: 110-118.
Hamada, T., S. Matsunaga, M. Fujiwara, K. Fujita, H. Hirota, R. Schmucki, P. Güntert, and N. Fusetani. (2010). Solution structure of polytheonamide B, a highly cytotoxic nonribosomal polypeptide from marine sponge. J. Am. Chem. Soc. 132: 12941-12945.
Hayata, A., H. Itoh, and M. Inoue. (2018). Solid-Phase Total Synthesis and Dual Mechanism of Action of the Channel-Forming 48-mer Peptide Polytheonamide B. J. Am. Chem. Soc. 140: 10602-10611.
Inoue, M. (2011). Total synthesis and functional analysis of non-ribosomal peptides. Chem Rec 11: 284-294.
Inoue, M., N. Shinohara, S. Tanabe, T. Takahashi, K. Okura, H. Itoh, Y. Mizoguchi, M. Iida, N. Lee, and S. Matsuoka. (2010). Total synthesis of the large non-ribosomal peptide polytheonamide B. Nat Chem 2: 280-285.
Itoh, H., S. Matsuoka, M. Kreir, and M. Inoue. (2012). Design, synthesis and functional analysis of dansylated polytheonamide mimic: an artificial peptide ion channel. J. Am. Chem. Soc. 134: 14011-14018.
Iwamoto, M., H. Shimizu, I. Muramatsu, and S. Oiki. (2010). A cytotoxic peptide from a marine sponge exhibits ion channel activity through vectorial-insertion into the membrane. FEBS Lett. 584: 3995-3999.
Kalathingal, M., T. Sumikama, S. Oiki, and S. Saito. (2021). Vectorial insertion of a β-helical peptide into membrane: a theoretical study on polytheonamide B. Biophys. J. [Epub: Ahead of Print]
Matsuoka, S., N. Shinohara, T. Takahashi, M. Iida, and M. Inoue. (2011). Functional analysis of synthetic substructures of polytheonamide B: a transmembrane channel-forming peptide. Angew Chem Int Ed Engl 50: 4879-4883.
Oiki, S., I. Muramatsu, S. Matsunaga, and N. Fusetani. (1997). [A channel-forming peptide toxin: polytheonamide from marine sponge (Theonella swinhoei)]. Nihon Yakurigaku Zasshi 110Suppl1: 195P-198P.
Pérez-Pérez, M., A. Fuertes, and J. Montenegro. (2025). Synthetic peptide scaffolds as ion channels and molecular carriers. Curr Opin Chem Biol 84: 102563.
Renevey, A. and S. Riniker. (2016). The importance of N-methylations for the stability of the [Formula: see text]-helical conformation of polytheonamide B. Eur Biophys. J. [Epub: Ahead of Print]
Shinohara, N., H. Itoh, S. Matsuoka, and M. Inoue. (2012). Selective modification of the N-terminal structure of polytheonamide B significantly changes its cytotoxicity and activity as an ion channel. ChemMedChem 7: 1770-1773.
Xue, Y.W., K. Miura, H. Itoh, and M. Inoue. (2023). C-Terminal modification of polytheonamide B uncouples its dual functions in MCF-7 cancer cells. Chem Commun (Camb) 59: 3914-3917.